Psenen (MGI:MGI:1913590)
Organism: Mus musculus
Type: Gene Ontology causal activity model

Annotated activities:
- Psenen acts causally upstream of or within Notch receptor processing (occurs in fibroblast) [PMID 20130175]
- Psenen has protein binding; input Psen2 [PMID 15474363]
- Psenen has protein binding; input Psen1 [PMID 15474363]
- Psenen has protein binding; input Aph1a [PMID 15474363]
Other statements:
- Psenen (part of gamma-secretase complex) [PMID 16371134]